Organism: Homo sapiens

Receptors in cell-cell communication lists:
1. TNFRSF21 (Tumor necrosis factor receptor superfamily member 21): listed by Baccin 2019 (via LIANA)

Ligand: APP+BACE1